Phenobarbital (part 3 of 7)
Mus musculus, Comparative Toxicogenomics Database, MeSH D010634

- [Diethylnitrosamine co-treated with Phenobarbital] results in increased expression of CCNB1 mRNA (PMID 24535843)
- NR1I3 protein affects the reaction [Phenobarbital results in increased expression of CCNB1 mRNA] (PMID 19482888)
- [Diethylnitrosamine co-treated with Phenobarbital] results in increased expression of CCNB2 mRNA (PMID 24535843)
- NR1I3 protein affects the reaction [Phenobarbital results in increased expression of CCNB2 mRNA] (PMID 19482888)
- NR1I3 protein affects the reaction [Phenobarbital results in increased expression of CCND1 mRNA] (PMID 19482888)
- NR1I3 protein promotes the reaction [Phenobarbital results in increased expression of CCND1 mRNA] (PMID 19482888)
- [Diethylnitrosamine co-treated with Phenobarbital] results in decreased expression of CD163 mRNA (PMID 24535843)
- NR1I3 protein affects the reaction [Phenobarbital results in decreased expression of CD163 mRNA] (PMID 19482888)
- NR1I3 protein affects the reaction [Phenobarbital results in increased expression of CD200 mRNA] (PMID 19482888)
- [Diethylnitrosamine co-treated with Phenobarbital] results in increased expression of CD2AP mRNA (PMID 24535843)
- NR1I3 protein affects the reaction [Phenobarbital results in increased expression of CD36 mRNA] (PMID 19482888)
- NR1I3 protein affects the reaction [Phenobarbital results in decreased expression of CD38 mRNA] (PMID 19482888)
- NR1I3 protein affects the reaction [Phenobarbital results in increased expression of CD44 mRNA] (PMID 19482888)
- NR1I3 protein affects the reaction [Phenobarbital results in decreased expression of CD53 mRNA] (PMID 19482888)
- NR1I3 protein affects the reaction [Phenobarbital results in decreased expression of CD55 mRNA] (PMID 19482888)
- NR1I3 protein affects the reaction [Phenobarbital results in decreased expression of CD5L mRNA] (PMID 19482888)
- NR1I3 protein affects the reaction [Phenobarbital results in increased expression of CD68 mRNA] (PMID 19482888)
- NR1I3 protein affects the reaction [Phenobarbital results in increased expression of CDC20 mRNA] (PMID 19482888)
- [Diethylnitrosamine co-treated with Phenobarbital] results in increased expression of CDC25B protein (PMID 15082532)
- FOXM1 protein affects the reaction [[Diethylnitrosamine co-treated with Phenobarbital] results in increased expression of CDC25B protein] (PMID 15082532)
- [Diethylnitrosamine co-treated with Phenobarbital] results in increased expression of CDC25C protein (PMID 15082532)
- NR1I3 protein affects the reaction [Phenobarbital results in decreased expression of CDC42EP5 mRNA] (PMID 19482888)
- NR1I3 protein affects the reaction [Phenobarbital results in increased expression of CDC6 mRNA] (PMID 19482888)
- [Diethylnitrosamine co-treated with Phenobarbital] results in increased expression of CDCA3 mRNA (PMID 24535843)
- NR1I3 protein affects the reaction [Phenobarbital results in increased expression of CDCA3 mRNA] (PMID 19482888)
- [Diethylnitrosamine co-treated with Phenobarbital] results in increased expression of CDCA8 mRNA (PMID 24535843)
- NR1I3 protein affects the reaction [Phenobarbital results in decreased expression of CDH1 mRNA] (PMID 19482888)
- NR1I3 protein promotes the reaction [Phenobarbital results in increased expression of CDH1 mRNA] (PMID 19482888)
- [Diethylnitrosamine co-treated with Phenobarbital] results in increased expression of CDHR2 mRNA (PMID 24535843)
- NR1I3 protein affects the reaction [Phenobarbital results in increased expression of CDHR5 mRNA] (PMID 19482888)
- [Diethylnitrosamine co-treated with Phenobarbital] results in increased expression of CDK1 mRNA (PMID 24535843)
- [Methionine co-treated with Choline co-treated with Folic Acid co-treated with Betaine co-treated with Vitamin B 12 co-treated with Zinc co-treated with Phenobarbital] results in increased expression of CDK1 mRNA (PMID 33549593)
- NR1I3 protein affects the reaction [Phenobarbital results in increased expression of CDK1 mRNA] (PMID 19482888)
- CDKN1B protein inhibits the reaction [[Diethylnitrosamine co-treated with Phenobarbital] results in increased expression of CDK2 protein] (PMID 17620307)
- [Diethylnitrosamine co-treated with Phenobarbital] results in increased expression of CDK2 protein (PMID 17620307)
- NR1I3 protein affects the reaction [Phenobarbital results in increased expression of CDKN1A mRNA] (PMID 19482888)
- CDKN1B results in decreased susceptibility to [Diethylnitrosamine co-treated with Phenobarbital] (PMID 17620307)
- [Diethylnitrosamine co-treated with Phenobarbital] results in increased expression of CDKN2A protein (PMID 15082532)
- [Diethylnitrosamine co-treated with Phenobarbital] results in increased expression of CDKN2C mRNA (PMID 24535843)
- NR1I3 protein affects the reaction [Phenobarbital results in increased expression of CDKN2C mRNA] (PMID 19482888)
- [Diethylnitrosamine co-treated with Phenobarbital] results in increased expression of CDKN3 mRNA (PMID 24535843)
- NR1I3 protein affects the reaction [Phenobarbital results in increased expression of CDKN3 mRNA] (PMID 19482888)
- NR1I3 protein affects the reaction [Phenobarbital results in increased expression of CDS2 mRNA] (PMID 19482888)
- NR1I3 protein affects the reaction [Phenobarbital results in increased expression of CDT1 mRNA] (PMID 19482888)
- NR1I3 protein affects the reaction [Phenobarbital results in increased expression of CENPA mRNA] (PMID 19482888)
- [Diethylnitrosamine co-treated with Phenobarbital] results in increased expression of CENPF mRNA (PMID 24535843)
- [Diethylnitrosamine co-treated with Phenobarbital] results in increased expression of CENPL mRNA (PMID 24535843)
- [Diethylnitrosamine co-treated with Phenobarbital] results in increased expression of CENPP mRNA (PMID 24535843)
- NR1I3 protein affects the reaction [Phenobarbital results in increased expression of CENPP mRNA] (PMID 19482888)
- NR1I3 protein affects the reaction [Phenobarbital results in increased expression of CENPT mRNA] (PMID 19482888)
- [Diethylnitrosamine co-treated with Phenobarbital] results in increased expression of CEP55 mRNA (PMID 24535843)
- CES1D protein results in increased hydrolysis of Phenobarbital (PMID 22513142)
- Phenobarbital results in increased expression of and results in increased activity of CES1D protein (PMID 22513142)
- [Diethylnitrosamine co-treated with Phenobarbital] results in decreased expression of CES1E mRNA (PMID 24535843)
- [Diethylnitrosamine co-treated with Phenobarbital] results in decreased expression of CES1F mRNA (PMID 24535843)
- NR1I3 protein promotes the reaction [Phenobarbital results in increased expression of CES2A mRNA] (PMID 19850644)
- [Methionine co-treated with Choline co-treated with Folic Acid co-treated with Betaine co-treated with Vitamin B 12 co-treated with Zinc co-treated with Phenobarbital] results in increased expression of CES2C mRNA (PMID 33549593)
- NR1I3 protein promotes the reaction [Phenobarbital results in increased expression of CES3A mRNA] (PMID 19850644)
- NR1I3 protein affects the reaction [Phenobarbital results in decreased expression of CFP mRNA] (PMID 19482888)
- NR1I3 protein affects the reaction [Phenobarbital results in increased expression of CHAC1 mRNA] (PMID 19482888)
- NR1I3 protein affects the reaction [Phenobarbital results in decreased expression of CHCHD7 mRNA] (PMID 19482888)
- NR1I3 protein affects the reaction [Phenobarbital results in increased expression of CHD1L mRNA] (PMID 19482888)
- NR1I3 protein affects the reaction [Phenobarbital results in decreased expression of CHSY1 mRNA] (PMID 19482888)
- [Diethylnitrosamine co-treated with Phenobarbital] results in increased expression of CIB2 mRNA (PMID 24535843)
- NR1I3 protein affects the reaction [Phenobarbital results in increased expression of CIB3 mRNA] (PMID 19482888)
- NR1I3 protein affects the reaction [Phenobarbital results in increased expression of CIDEC mRNA] (PMID 19482888)
- [Diethylnitrosamine co-treated with Phenobarbital] results in decreased expression of CIMAP1B mRNA (PMID 24535843)
- NR1I3 protein affects the reaction [Phenobarbital results in decreased expression of CIMAP1B mRNA] (PMID 19482888)
- [Diethylnitrosamine co-treated with Phenobarbital] results in increased expression of CKAP2 mRNA (PMID 24535843)
- NR1I3 protein affects the reaction [Phenobarbital results in increased expression of CKAP2 mRNA] (PMID 19482888)
- NR1I3 protein affects the reaction [Phenobarbital results in increased expression of CKAP5 mRNA] (PMID 19482888)
- NR1I3 protein affects the reaction [Phenobarbital results in increased expression of CLASP1 mRNA] (PMID 19482888)
- NR1I3 protein affects the reaction [Phenobarbital results in decreased expression of CLCA1 mRNA] (PMID 19482888)
- [Methionine co-treated with Choline co-treated with Folic Acid co-treated with Betaine co-treated with Vitamin B 12 co-treated with Zinc co-treated with Phenobarbital] results in increased expression of CLCF1 mRNA (PMID 33549593)
- NR1I3 protein affects the reaction [Phenobarbital results in decreased expression of CLCN2 mRNA] (PMID 19482888)
- NR1I3 protein affects the reaction [Phenobarbital results in decreased expression of CLEC1B mRNA] (PMID 19482888)
- NR1I3 protein affects the reaction [Phenobarbital results in decreased expression of CLEC2D mRNA] (PMID 19482888)
- [Diethylnitrosamine co-treated with Phenobarbital] results in decreased expression of CLEC4F mRNA (PMID 24535843)
- NR1I3 protein affects the reaction [Phenobarbital results in decreased expression of CLEC4F mRNA] (PMID 19482888)
- NR1I3 protein affects the reaction [Phenobarbital results in decreased expression of CLEC4G mRNA] (PMID 19482888)
- NR1I3 protein affects the reaction [Phenobarbital results in decreased expression of CLPX mRNA] (PMID 19482888)
- NR1I3 protein affects the reaction [Phenobarbital results in decreased expression of CMTM8 mRNA] (PMID 19482888)
- NR1I3 protein affects the reaction [Phenobarbital results in increased expression of CNMD mRNA] (PMID 19482888)
- NR1I3 protein affects the reaction [Phenobarbital results in increased expression of COBL mRNA] (PMID 19482888)
- NR1I3 protein affects the reaction [Phenobarbital results in increased expression of COL1A2 mRNA] (PMID 19482888)
- NR1I3 protein affects the reaction [Phenobarbital results in decreased expression of COL27A1 mRNA] (PMID 19482888)
- NR1I3 protein affects the reaction [Phenobarbital results in decreased expression of COL5A3 mRNA] (PMID 19482888)
- [Diethylnitrosamine co-treated with Phenobarbital] results in decreased expression of COLEC10 mRNA (PMID 24535843)
- NR1I3 protein affects the reaction [Phenobarbital results in decreased expression of COLEC10 mRNA] (PMID 19482888)
- NR1I3 protein affects the reaction [Phenobarbital results in decreased expression of COLEC11 mRNA] (PMID 19482888)
- NR1I3 protein affects the reaction [Phenobarbital results in increased expression of CORO7 mRNA] (PMID 19482888)
- NR1I3 protein affects the reaction [Phenobarbital results in increased expression of COX7A1 mRNA] (PMID 19482888)
- NR1I3 protein affects the reaction [Phenobarbital results in increased expression of CPE mRNA] (PMID 19482888)
- NR1I3 protein affects the reaction [Phenobarbital results in increased expression of CPEB1 mRNA] (PMID 19482888)
- [Diethylnitrosamine co-treated with Phenobarbital] results in decreased expression of CPS1 mRNA (PMID 24535843)
- NR1I3 protein affects the reaction [Phenobarbital results in decreased expression of CRYL1 mRNA] (PMID 19482888)
- NR1I3 protein affects the reaction [Phenobarbital results in increased expression of CRYM mRNA] (PMID 19482888)
- [Diethylnitrosamine co-treated with Phenobarbital] results in increased expression of CSAD mRNA (PMID 24535843)
- NR1I3 protein affects the reaction [Phenobarbital results in decreased expression of CSF1R mRNA] (PMID 19482888)
- NR1I3 protein affects the reaction [Phenobarbital results in increased expression of CSNK1E mRNA] (PMID 19482888)
- NR1I3 protein affects the reaction [Phenobarbital results in increased expression of CSRP2 mRNA] (PMID 19482888)
- [Diethylnitrosamine co-treated with Phenobarbital] results in increased expression of CSTB mRNA (PMID 24535843)
- NR1I3 protein affects the reaction [Phenobarbital results in increased expression of CSTB mRNA] (PMID 19482888)
- [Diethylnitrosamine co-treated with Phenobarbital] results in decreased expression of CTCFLOS mRNA (PMID 24535843)
- NR1I3 protein affects the reaction [Phenobarbital results in decreased expression of CTH mRNA] (PMID 19482888)
- NR1I3 protein affects the reaction [Phenobarbital results in increased expression of CTLA2A mRNA] (PMID 19482888)
- CTNNB1 protein affects the reaction [Phenobarbital results in increased expression of MEG3 mRNA] (PMID 23091169)
- CTNNB1 protein affects the reaction [Phenobarbital results in increased expression of RIAN mRNA] (PMID 23091169)
- CTNNB1 protein affects the susceptibility to Phenobarbital (PMID 21705713)
- [Diethylnitrosamine co-treated with Phenobarbital] results in increased mutagenesis of CTNNB1 gene (PMID 24535843)
- Phenobarbital affects the reaction [Cycloheximide results in decreased expression of CTNNB1 protein] (PMID 27693619)
- [Phenobarbital co-treated with CTNNB1 protein mutant form] results in increased expression of GSTM2 mRNA (PMID 20118494)
- [Phenobarbital co-treated with CTNNB1 protein mutant form] results in increased expression of GSTM3 mRNA (PMID 20118494)
- [Phenobarbital co-treated with CTNNB1 protein mutant form] results in increased expression of GSTM6 mRNA (PMID 20118494)
- [Phenobarbital co-treated with CTNNB1 protein mutant form] results in increased expression of NR1I3 mRNA (PMID 20118494)
- [Phenobarbital co-treated with Diethylnitrosamine] results in increased mutagenesis of CTNNB1 gene (PMID 21047994)
- Phenobarbital inhibits the reaction [benzyloxycarbonylleucyl-leucyl-leucine aldehyde results in increased expression of CTNNB1 protein] (PMID 27693619)
- [Phenobarbital results in increased mutagenesis of CTNNB1 gene] which results in increased expression of GLUL mRNA (PMID 12384525)
- [Phenobarbital results in increased mutagenesis of CTNNB1 gene] which results in increased expression of GLUL protein (PMID 12384525)
- [Diethylnitrosamine co-treated with Phenobarbital] results in increased expression of CTPS2 mRNA (PMID 24535843)
- NR1I3 protein affects the reaction [Phenobarbital results in increased expression of CTPS2 mRNA] (PMID 19482888)
- [Diethylnitrosamine co-treated with Phenobarbital] results in decreased expression of CTSC mRNA (PMID 24535843)
- NR1I3 protein affects the reaction [Phenobarbital results in decreased expression of CTSC mRNA] (PMID 19482888)
- NR1I3 protein affects the reaction [Phenobarbital results in decreased expression of CTSS mRNA] (PMID 19482888)
- [Diethylnitrosamine co-treated with Phenobarbital] results in increased expression of CXCL10 mRNA (PMID 24535843)
- NR1I3 protein affects the reaction [Phenobarbital results in increased expression of CXCL10 mRNA] (PMID 19482888)
- NR1I3 protein affects the reaction [Phenobarbital results in decreased expression of CXCL12 mRNA] (PMID 19482888)
- NR1I3 gene mutant form inhibits the reaction [Phenobarbital results in increased expression of CYP1A1 mRNA] (PMID 28218408)
- NR1I3 protein affects the reaction [Phenobarbital results in increased expression of CYP1A1 mRNA] (PMID 19482888)
- ciprofibrate inhibits the reaction [Phenobarbital results in increased expression of CYP1A2 mRNA] (PMID 17962186)
- MED1 protein promotes the reaction [Phenobarbital results in increased expression of CYP1A2 mRNA] (PMID 16109766)
- NR1I3 gene mutant form inhibits the reaction [Phenobarbital results in increased expression of CYP1A2 mRNA] (PMID 28218408)
- [Phenobarbital co-treated with 2-amino-3,8-dimethylimidazo(4,5-f)quinoxaline] results in increased expression of CYP1A2 mRNA (PMID 23681119)
- pirinixic acid inhibits the reaction [Phenobarbital results in increased expression of CYP1A2 mRNA] (PMID 17962186)
- [Methionine co-treated with Choline co-treated with Folic Acid co-treated with Betaine co-treated with Vitamin B 12 co-treated with Zinc co-treated with Phenobarbital] results in increased expression of CYP26A1 mRNA (PMID 33549593)
- NR1I3 protein promotes the reaction [Phenobarbital inhibits the reaction [Lithocholic Acid results in decreased expression of CYP27A1 mRNA]] (PMID 19196849)
- Phenobarbital inhibits the reaction [Lithocholic Acid results in decreased expression of CYP27A1 mRNA] (PMID 19196849)
- Dactinomycin inhibits the reaction [Phenobarbital results in increased expression of CYP2A5 mRNA] (PMID 12754101)
- KEAP1 protein affects the reaction [Phenobarbital results in increased expression of CYP2A5 mRNA] (PMID 22859313)
- NFE2L2 gene mutant form affects the reaction [Phenobarbital results in increased expression of CYP2A5 mRNA] (PMID 22859313)
- NFE2L2 gene mutant form inhibits the reaction [Phenobarbital results in increased expression of CYP2A5 mRNA] (PMID 24494203)
- musk ketone inhibits the reaction [Phenobarbital results in increased activity of CYP2B1 protein] (PMID 9441723)
- musk xylene inhibits the reaction [Phenobarbital results in increased activity of CYP2B1 protein] (PMID 9441723)
- Androstenols inhibits the reaction [Phenobarbital results in increased expression of CYP2B10 mRNA] (PMID 12049174)
- Berberine promotes the reaction [Phenobarbital results in increased expression of CYP2B10 mRNA] (PMID 22342832)
- ciprofibrate inhibits the reaction [Phenobarbital results in increased expression of CYP2B10 mRNA] (PMID 17962186)
- Dactinomycin inhibits the reaction [Phenobarbital results in increased expression of CYP2B10 mRNA] (PMID 9007836)
- [Diethylnitrosamine co-treated with Phenobarbital] results in increased expression of CYP2B10 mRNA (PMID 15492232)
- MED1 protein promotes the reaction [Phenobarbital results in increased expression of CYP2B10 mRNA] (PMID 16109766)
- [Methionine co-treated with Choline co-treated with Folic Acid co-treated with Betaine co-treated with Vitamin B 12 co-treated with Zinc co-treated with Phenobarbital] results in increased expression of CYP2B10 mRNA (PMID 33549593)
- NFE2L2 gene mutant form inhibits the reaction [Phenobarbital results in increased expression of CYP2B10 mRNA] (PMID 24494203)
- NR1I3 gene mutant form inhibits the reaction [[Phenobarbital co-treated with Dimethyl Sulfoxide] results in increased expression of CYP2B10 protein] (PMID 20371638)
- NR1I3 gene mutant form inhibits the reaction [Phenobarbital results in increased expression of CYP2B10 mRNA] (PMID 23531792, 28218408)
- NR1I3 protein affects the reaction [[Diethylnitrosamine co-treated with Phenobarbital] results in increased expression of CYP2B10 mRNA] (PMID 15492232)
- NR1I3 protein affects the reaction [Phenobarbital results in increased expression of CYP2B10 mRNA] (PMID 12049174, 19482888)
- NR1I3 protein mutant form inhibits the reaction [Phenobarbital results in increased expression of CYP2B10 mRNA] (PMID 17557908)
- NR1I3 protein mutant form inhibits the reaction [Phenobarbital results in increased expression of CYP2B10 protein] (PMID 17557908)
- NR1I3 protein promotes the reaction [Phenobarbital results in increased expression of CYP2B10 mRNA] (PMID 19850644)
- Okadaic Acid inhibits the reaction [Phenobarbital results in increased expression of CYP2B10 mRNA] (PMID 27832320)
- [Phenobarbital co-treated with Diethylnitrosamine] results in increased expression of CYP2B10 mRNA (PMID 33398415)
- [Phenobarbital co-treated with Dimethyl Sulfoxide] results in increased expression of CYP2B10 protein (PMID 20371638)
- [Phenobarbital co-treated with Pregnenolone Carbonitrile] results in increased expression of CYP2B10 mRNA (PMID 23626729, 33398415)
- pirinixic acid inhibits the reaction [Phenobarbital results in increased expression of CYP2B10 mRNA] (PMID 17962186)
- Pregnenolone Carbonitrile promotes the reaction [Phenobarbital results in increased expression of CYP2B10 mRNA] (PMID 33398415)
- NR1I3 protein affects the reaction [Phenobarbital results in increased expression of CYP2B13 mRNA] (PMID 19482888)
- Berberine promotes the reaction [Phenobarbital results in increased expression of CYP2B9 mRNA] (PMID 22342832)
- NR1I3 protein affects the reaction [Phenobarbital results in increased expression of CYP2B9 mRNA] (PMID 19482888)
- NR1I3 protein affects the reaction [Phenobarbital results in increased expression of CYP2C29 mRNA] (PMID 19482888)
- NR1I3 protein affects the reaction [Phenobarbital results in increased expression of CYP2C37 mRNA] (PMID 16936065)
- NR1I3 protein affects the reaction [Phenobarbital results in increased expression of CYP2C38 mRNA] (PMID 19482888)
- NR1I3 protein affects the reaction [Phenobarbital results in increased expression of CYP2C39 mRNA] (PMID 19482888)
- [Methionine co-treated with Choline co-treated with Folic Acid co-treated with Betaine co-treated with Vitamin B 12 co-treated with Zinc co-treated with Phenobarbital] results in increased expression of CYP2C55 mRNA (PMID 33549593)
- NR1I3 gene mutant form inhibits the reaction [[Phenobarbital co-treated with Dimethyl Sulfoxide] results in increased expression of CYP2C55 mRNA] (PMID 20371638)
- NR1I3 gene mutant form inhibits the reaction [[Phenobarbital co-treated with Dimethyl Sulfoxide] results in increased expression of CYP2C55 protein] (PMID 20371638)
- NR1I3 gene mutant form inhibits the reaction [Phenobarbital results in increased expression of CYP2C55 mRNA] (PMID 20371638)
- NR1I3 protein affects the reaction [Phenobarbital results in increased expression of CYP2C55 mRNA] (PMID 19482888)
- [Phenobarbital co-treated with Dimethyl Sulfoxide] results in increased expression of CYP2C55 mRNA (PMID 20371638)
- [Phenobarbital co-treated with Dimethyl Sulfoxide] results in increased expression of CYP2C55 protein (PMID 20371638)
- NR1I3 protein affects the reaction [Phenobarbital results in increased expression of CYP2D12 mRNA] (PMID 19482888)
- NR1I3 protein affects the reaction [Phenobarbital results in decreased expression of CYP2D13 mRNA] (PMID 19482888)
- [Methionine co-treated with Choline co-treated with Folic Acid co-treated with Betaine co-treated with Vitamin B 12 co-treated with Zinc co-treated with Phenobarbital] results in increased expression of CYP2D9 mRNA (PMID 33549593)
- [Diethylnitrosamine co-treated with Phenobarbital] results in decreased expression of CYP2F2 mRNA (PMID 24535843)
- NR1I3 protein affects the reaction [Phenobarbital results in decreased expression of CYP2J5 mRNA] (PMID 19482888)
- NR1I3 protein affects the reaction [Phenobarbital results in decreased expression of CYP2U1 mRNA] (PMID 19482888)
- NR1I3 protein promotes the reaction [[Phenobarbital co-treated with Lithocholic Acid] results in increased expression of CYP39A1 mRNA] (PMID 19196849)
- [Phenobarbital co-treated with Lithocholic Acid] results in increased expression of CYP39A1 mRNA (PMID 19196849)
- Androstenols inhibits the reaction [Phenobarbital results in increased expression of CYP3A11 mRNA] (PMID 12049174)
- ciprofibrate inhibits the reaction [Phenobarbital results in increased expression of CYP3A11 mRNA] (PMID 17962186)
- [Diethylnitrosamine co-treated with Phenobarbital] results in increased expression of CYP3A11 mRNA (PMID 15492232)
- MED1 protein promotes the reaction [Phenobarbital results in increased expression of CYP3A11 mRNA] (PMID 16109766)
- NR1I3 gene mutant form inhibits the reaction [Phenobarbital results in increased expression of CYP3A11 mRNA] (PMID 28218408)
- NR1I3 protein affects the reaction [[Diethylnitrosamine co-treated with Phenobarbital] results in increased expression of CYP3A11 mRNA] (PMID 15492232)
- NR1I3 protein affects the reaction [Phenobarbital results in increased expression of CYP3A11 mRNA] (PMID 12049174)
- NR1I3 protein promotes the reaction [[Phenobarbital co-treated with Lithocholic Acid] results in increased expression of CYP3A11 mRNA] (PMID 19196849)
- [Phenobarbital co-treated with Diethylnitrosamine] results in increased expression of CYP3A11 mRNA (PMID 33398415)
- [Phenobarbital co-treated with Lithocholic Acid] results in increased expression of CYP3A11 mRNA (PMID 19196849)
- [Phenobarbital co-treated with Pregnenolone Carbonitrile] results in increased expression of CYP3A11 mRNA (PMID 23626729, 33398415)
- Phenobarbital promotes the reaction [[Pregnenolone Carbonitrile co-treated with Diethylnitrosamine] results in increased expression of CYP3A11 mRNA] (PMID 33398415)
- pirinixic acid inhibits the reaction [Phenobarbital results in increased expression of CYP3A11 mRNA] (PMID 17962186)
- Pregnenolone Carbonitrile promotes the reaction [[Phenobarbital co-treated with Diethylnitrosamine] results in increased expression of CYP3A11 mRNA] (PMID 33398415)
- NR1I3 protein affects the reaction [Phenobarbital results in increased expression of CYP3A44 mRNA] (PMID 19482888)
- [Diethylnitrosamine co-treated with Phenobarbital] results in decreased expression of CYP46A1 mRNA (PMID 24535843)
- NR1I3 protein affects the reaction [Phenobarbital results in decreased expression of CYP46A1 mRNA] (PMID 19482888)
- NR1I3 gene mutant form inhibits the reaction [Phenobarbital results in decreased expression of CYP4A10 mRNA] (PMID 25689681)
- NR1I3 protein affects the reaction [Phenobarbital results in increased expression of CYP4A10 mRNA] (PMID 19482888)
- [Diethylnitrosamine co-treated with Phenobarbital] results in increased expression of CYP7A1 mRNA (PMID 24535843)
- NR1I3 protein affects the reaction [Phenobarbital results in decreased expression of CYP7B1 mRNA] (PMID 19482888)
- NR1I3 protein promotes the reaction [Phenobarbital inhibits the reaction [Lithocholic Acid results in decreased expression of CYP7B1 mRNA]] (PMID 19196849)
- Phenobarbital inhibits the reaction [Lithocholic Acid results in decreased expression of CYP7B1 mRNA] (PMID 19196849)
- NR1I3 protein affects the reaction [Phenobarbital results in decreased expression of CYP8B1 mRNA] (PMID 19482888)
- NR1I3 protein promotes the reaction [Phenobarbital inhibits the reaction [Lithocholic Acid results in decreased expression of CYP8B1 mRNA]] (PMID 19196849)
- Phenobarbital inhibits the reaction [Lithocholic Acid results in decreased expression of CYP8B1 mRNA] (PMID 19196849)
- [Diethylnitrosamine co-treated with Phenobarbital] results in increased expression of D17H6S56E-5 mRNA (PMID 24535843)
- NR1I3 protein affects the reaction [Phenobarbital results in increased expression of DBF4 mRNA] (PMID 19482888)
- NR1I3 protein affects the reaction [Phenobarbital results in increased expression of DCBLD1 mRNA] (PMID 19482888)
- [Diethylnitrosamine co-treated with Phenobarbital] results in decreased expression of DCLK3 mRNA (PMID 24535843)
- NR1I3 protein affects the reaction [Phenobarbital results in decreased expression of DCLK3 mRNA] (PMID 19482888)
- [Diethylnitrosamine co-treated with Phenobarbital] results in decreased expression of DCN mRNA (PMID 24535843)
- NR1I3 protein affects the reaction [Phenobarbital results in decreased expression of DCN mRNA] (PMID 19482888)
- NR1I3 protein affects the reaction [Phenobarbital results in decreased expression of DCST2 mRNA] (PMID 19482888)
- [Diethylnitrosamine co-treated with Phenobarbital] results in decreased expression of DCT mRNA (PMID 24535843)
- NR1I3 protein affects the reaction [Phenobarbital results in decreased expression of DCT mRNA] (PMID 19482888)
- NR1I3 protein affects the reaction [Phenobarbital results in decreased expression of DCXR mRNA] (PMID 19482888)
- NR1I3 protein affects the reaction [Phenobarbital results in decreased expression of DDI2 mRNA] (PMID 19482888)
- NR1I3 protein affects the reaction [Phenobarbital results in increased expression of DDIT3 mRNA] (PMID 19482888)
- NR1I3 protein promotes the reaction [Phenobarbital results in increased expression of DDIT3 mRNA] (PMID 19482888)
- NR1I3 protein affects the reaction [Phenobarbital results in increased expression of DDIT4 mRNA] (PMID 19482888)
- NR1I3 protein affects the reaction [Phenobarbital results in increased expression of DENND2D mRNA] (PMID 19482888)
- NR1I3 protein affects the reaction [Phenobarbital results in decreased expression of DEXI mRNA] (PMID 19482888)
- NR1I3 protein affects the reaction [Phenobarbital results in increased expression of DHPS mRNA] (PMID 19482888)
- NR1I3 protein affects the reaction [Phenobarbital results in increased expression of DIAPH2 mRNA] (PMID 19482888)
- NR1I3 protein affects the reaction [Phenobarbital results in increased expression of DLGAP4 mRNA] (PMID 19482888)
- NR1I3 protein affects the reaction [Phenobarbital results in decreased expression of DMGDH mRNA] (PMID 19482888)
- [Diethylnitrosamine co-treated with Phenobarbital] results in decreased expression of DMRTA1 mRNA (PMID 24535843)
